RHEA:29419: Na(+)(in) + H(+)(out) = Na(+)(out) + H(+)(in)

Left side:
- Na(+) [sodium(1+)] (inside): CHEBI:29101; formula Na, charge 1; SMILES [Na+]
- H(+) [hydron] (outside): CHEBI:15378; formula H, charge 1; SMILES [H+]
Right side:
- Na(+) [sodium(1+)] (outside): CHEBI:29101; formula Na, charge 1; SMILES [Na+]
- H(+) [hydron] (inside): CHEBI:15378; formula H, charge 1; SMILES [H+]
Reaction SMILES (left to right): [Na+].[H+]>>[Na+].[H+]
Status: approved, transport across a membrane, chemically balanced.
Cross-references: Reactome R-HSA-2872444.2; Reactome R-HSA-2872463.2; Reactome R-HSA-2889070.3; Reactome R-HSA-425965.3; Reactome R-HSA-425983.3; Reactome R-HSA-425994.3; Reactome R-HSA-426015.3; EcoCyc TRANS-RXN-101; MetaCyc TRANS-RXN-101

Enzymes curated in Swiss-Prot (52 proteins, 18 organisms):
- Arabidopsis thaliana (Mouse-ear cress): NHX8, Sodium/hydrogen exchanger 8 (Q3YL57; by similarity); NHX2, Sodium/hydrogen exchanger 2 (Q56XP4; experimental; PMID:12047628); NHX1, Sodium/hydrogen exchanger 1 (Q68KI4; experimental; PMID:11707435); NHX3, Sodium/hydrogen exchanger 3 (Q84WG1; by similarity); NHX6, Sodium/hydrogen exchanger 6 (Q8RWU6; by similarity); NHX5, Sodium/hydrogen exchanger 5 (Q8S396; by similarity); NHX4, Sodium/hydrogen exchanger 4 (Q8S397; by similarity); NHX7, Sodium/hydrogen exchanger 7 (Q9LKW9; experimental; PMID:12239394)
- Bison bison bison (North American plains bison): SLC9B2, Sodium/hydrogen exchanger 9B2 (A0A6P3HVI0; experimental; PMID:35173351)
- Equus caballus (Horse): SLC9A9, Sodium/hydrogen exchanger 9 (F7B113; experimental; PMID:33118634)
- Escherichia coli (strain K12): chaA, Sodium-potassium/proton antiporter ChaA (P31801; physiological direction left-to-right; experimental; PMID:8496184)
- Homo sapiens (Human): SLC9A1, Sodium/hydrogen exchanger 1 (P19634; experimental; PMID:11350981, PMID:11412833, PMID:11532004, PMID:14680478, PMID:15035633, PMID:15677483, PMID:17073455, PMID:22020933, PMID:27650500, PMID:32130622, PMID:7110335, PMID:7603840); SLC9A3, Sodium/hydrogen exchanger 3 (P48764; experimental; PMID:18829453, PMID:26358773, PMID:35613257); SLC9A5, Sodium/hydrogen exchanger 5 (Q14940; physiological direction right-to-left; experimental; PMID:10692428, PMID:19276089, PMID:9933641); SLC9A4, Sodium/hydrogen exchanger 4 (Q6AI14; physiological direction right-to-left; by similarity); SLC9B2, Sodium/hydrogen exchanger 9B2 (Q86UD5; experimental; PMID:18000046, PMID:36177733); SLC9A9, Sodium/hydrogen exchanger 9 (Q8IVB4; curator inference; PMID:15522866); SLC9A6, Sodium/hydrogen exchanger 6 (Q92581; curator inference; PMID:15522866); SLC9A7, Sodium/hydrogen exchanger 7 (Q96T83; physiological direction left-to-right; experimental; PMID:11279194); SLC9A2, Sodium/hydrogen exchanger 2 (Q9UBY0; experimental; PMID:10444453); SLC9A8, Sodium/hydrogen exchanger 8 (Q9Y2E8; experimental; PMID:15522866, PMID:34288721)
- Mus musculus (Mouse): Slc9a6, Sodium/hydrogen exchanger 6 (A1L3P4; curator inference; PMID:21413028); Slc9a5, Sodium/hydrogen exchanger 5 (B2RXE2; physiological direction right-to-left; by similarity); Slc9a3, Sodium/hydrogen exchanger 3 (G3X939; by similarity); Slc9a2, Sodium/hydrogen exchanger 2 (Q3ZAS0; experimental; PMID:14962844); Slc9b2, Sodium/hydrogen exchanger 9B2 (Q5BKR2; experimental; PMID:17988971, PMID:18508966); Slc9a1, Sodium/hydrogen exchanger 1 (Q61165; by similarity); Slc9a7, Sodium/hydrogen exchanger 7 (Q8BLV3; physiological direction left-to-right; by similarity); Slc9a4, Sodium/hydrogen exchanger 4 (Q8BUE1; physiological direction right-to-left; curator inference; PMID:20484819, PMID:32372285); Slc9a9, Sodium/hydrogen exchanger 9 (Q8BZ00; experimental; PMID:17005858); Slc9a8, Sodium/hydrogen exchanger 8 (Q8R4D1; by similarity)
- Oryctolagus cuniculus (Rabbit): SLC9A1, Sodium/hydrogen exchanger 1 (P23791; experimental; PMID:8244988, PMID:7110335); SLC9A3, Sodium/hydrogen exchanger 3 (P26432; experimental; PMID:16540524, PMID:18614797, PMID:19088451, PMID:20736165, PMID:8244988); SLC9A2, Sodium/hydrogen exchanger 2 (P50482; experimental; PMID:7685025, PMID:9612213)
- Oryza sativa subsp. japonica (Rice): NHX1, Sodium/hydrogen exchanger 1 (Q9SXJ8; experimental; PMID:14988485)
- Rattus norvegicus (Rat): Slc9a6, Sodium/hydrogen exchanger 6 (D3ZJ86; by similarity); Slc9a9, Sodium/hydrogen exchanger 9 (D4A7H1; by similarity); Slc9a1, Sodium/hydrogen exchanger 1 (P26431; experimental; PMID:10893269, PMID:11163215, PMID:6334130); Slc9a3, Sodium/hydrogen exchanger 3 (P26433; experimental; PMID:8393860, PMID:9442041, PMID:9933588); Slc9a4, Sodium/hydrogen exchanger 4 (P26434; physiological direction right-to-left; experimental; PMID:7961960, PMID:8944646, PMID:9038815); Slc9a2, Sodium/hydrogen exchanger 2 (P48763; experimental; PMID:10678742, PMID:8244988, PMID:8244989); Slc9a8, Sodium/hydrogen exchanger 8 (Q4L208; experimental; PMID:18209477, PMID:22088432); Slc9a5, Sodium/hydrogen exchanger 5 (Q9Z0X2; physiological direction right-to-left; experimental; PMID:9933642)
- Strongylocentrotus purpuratus (Purple sea urchin): SLC9C1, Sperm-specific sodium:proton exchanger (A3RL54; experimental; PMID:30022052, PMID:37880360)
- Bos taurus (Bovine): SLC9A1, Sodium/hydrogen exchanger 1 (Q28036; by similarity)
- Cricetulus griseus (Chinese hamster) (Cricetulus barabensis griseus): SLC9A1, Sodium/hydrogen exchanger 1 (P48761; by similarity)
- Didelphis virginiana (North American opossum) (Didelphis marsupialis virginiana): SLC9A3, Sodium/hydrogen exchanger 3 (Q28362; by similarity)
- Macaca fascicularis (Crab-eating macaque) (Cynomolgus monkey): SLC9A8, Sodium/hydrogen exchanger 8 (Q4R8V4; by similarity)
- Pongo abelii (Sumatran orangutan) (Pongo pygmaeus abelii): SLC9B2, Sodium/hydrogen exchanger 9B2 (Q5R6B8; by similarity)
- Sus scrofa (Pig): SLC9A1, Sodium/hydrogen exchanger 1 (P48762; by similarity)
- Triakis scyllium (Banded houndshark) (Hemigaleus pingi): slc9a3, Sodium/hydrogen exchanger 3 (M5A7P9; by similarity)
- Xenopus tropicalis (Western clawed frog) (Silurana tropicalis): slc9b2, Sodium/hydrogen exchanger 9B2 (A4IHB9; by similarity)

Literature: PMID:8496184, PMID:18000046, PMID:35173351, PMID:11553518, PMID:14634667, PMID:15522866, PMID:16850186
